EC 3.1.4.37: 2',3'-cyclic-nucleotide 3'-phosphodiesterase (BRENDA) (part 1 of 5)
Reaction: nucleoside 2',3'-cyclic phosphate + H2O = Nucleoside 2'-phosphate
Class: Hydrolases > Acting on ester bonds > Phosphoric-diester hydrolases
Synonyms: PNKP, 2',3'-cyclic AMP phosphodiesterase, cyclic 2',3'-nucleotide phosphodiesterase, 2',3'-cyclic nucleoside monophosphate phosphodiesterase, 2',3'-cyclic nucleotide phosphohydrolase, 2',3'-cyclic phosphodiesterase, 2',3'-cyclic nucleotide 3'-phosphohydrolase, CNPase, cyclic-CMP phosphodiesterase, cyclic 2',3'-nucleotide 3'-phosphodiesterase, phosphodiesterase, cyclic 2',3'-nucleotide 3'-, 2':3'-cyclic nucleotide 3'-phosphodiesterase, 2':3'-CNMP-3'-ase, nucleoside-2':3'-cyclic-phosphate 2'-nucleotidohydrolase, CNP, CNP1, CNP2, YtqI, 2',3'-cyclic nucleotide 3'-phosphodiesterase, 2',3'-cyclic-nucleotide 3'-phosphodiesterase type I, CNPase I, RocR, 2',3'-cyclic nucleotide-3'-phosphohydrolase, DGC2, YybT, 3DMA, PaAcpH, 2',3'-cyclic nucleotide phosphodiesterase, 2',3'-cyclic nucleotide-3'-phosphodiesterase
BRENDA pathways: degradation of aromatic, nitrogen containing compounds
KEGG pathways: Aminobenzoate degradation; Biosynthesis of secondary metabolites; Microbial metabolism in diverse environments; Purine metabolism; Pyrimidine metabolism
MetaCyc pathways: UTP and CTP dephosphorylation I; pyrimidine deoxyribonucleotides biosynthesis from CTP; pyrimidine deoxyribonucleotides de novo biosynthesis I; pyrimidine deoxyribonucleotides de novo biosynthesis III; pyrimidine deoxyribonucleotides de novo biosynthesis IV

Protein in Rattus norvegicus: overview [Sprinkle 1989, Vogel 1988]; studied in [Dreiling 1981b, Lin 1986, Blair 1988, Prohaska 1973, Waehneldt 1975, Dreiling 1981c, Craven 1983, Stricker 1994, Fressinaud 1992, Braun 1990, Gravel 1994, Bifulco 2002, Dabrowska-Bouta 2004, Zhang 2005, Esposito 2008, Stingo 2007, Cao 2007, Wu 2006, Schwer 2008, Gravel 2009, Rao 2010, Baburina 2014, Azarashvili 2014, Yang 2014, Raasakka 2014]; studied in [Baburina 2018, Verrier 2015, Baburina 2015]; 2 isoenzymes of 46 and 48 kDa [Bichenkov 2001]; Wistar rats, from post-natal days 5 to 90, hypothyroid and controls [Barradas 2000]; 2 isoforms: CNP1 and CNP2 differing by a 20-amino acid extension at the N-terminus [Lee 2001]; Sprague-Dawley rats, 1-2 days old, 2 isoforms: CNP1 and CNP2 differing by a 20-amino acid extension exclusive to CNP2 [O'Neill 2000]; 2 isoforms: CNP1 and CNP2, encoded by a single gene [Gravel 2000]; Wistar and Lister strains, age ranging from postnatal day 3 to 60 [Gomes 2003]; Sprague-Dawley rats, adult, 2 isoforms: CNP1 and CNP2, produced by ribosome initiation at different AUG codons [Cho 2003]; Wistar rats, 2 months old [Santos-Silva 2001]; isoform CNP2 fused to GFP [Lee 2006]; three-week-old male Crl:CD (SD) IGS rats [Kanno 2010]; isoform 2 [Myllykoski 2012a]; Cnp (P13233) [Baburina 2017, Myllykoski 2016]
Natural substrates and products in Rattus norvegicus: nucleoside 2',3'-cyclic phosphates + H2O -> ? [Sprinkle 1989]; nucleoside 2',3'-cyclic phosphate + H2O -> nucleoside 2'-phosphate (plays a role in cytoskeletal rearrangement, cell morphology and cell process outgrowth, increased expression of CNP is a marker for oligodendrocyte development) [Bichenkov 2001]; early oligodendroglial marker, CNPase links myelin related proteins to the cytoskeleton also interacting with membrane lipids during extension and wrapping of the oligodendroglial process around the axon, in mature myelinated fiber the CNPase is absent from compact myelin sheath, being located only in the inner and outer loops and in paranodal loops [Barradas 2000]; CNP is one of the earliest myelin-related proteins to be expressed in differentiated oligodendrocytes and Schwann cells, role in migration and/or expansion of membranes during myelination [Lee 2001]; CNP performs an integral role in myelinogenesis, both isoforms likely play complementary roles in the onset of process outgrowth and ultimately myelination of axons [O'Neill 2000]; the cAMP-mediated pathway is part of the molecular mechanisms regulating the expression of CNP1 in oligodendrocytes, roles of AP-2, AP-4, nuclear factor-1 and protein kinase A in the regulation of CNP1 expression [Gravel 2000]; related to axonal ensheathment by myelinating cells [Gomes 2003]; myelin-specific protein, synthesized by oligodendrocytes, more abundant in the myelin of the CNS than in that of the peripheral nervous system, CNP is regulated by several protein kinases and may have a role in morphological changes of the cells by modulating the cytoskeleton [Cho 2003]; non-compact myelin protein, may have a unique role in signaling pathways mediated by lipid-protein domains [Santos-Silva 2001]; CNP acts as microtubule-associated protein in promoting microtubule assembly at low mole ratios, links tubulin to membranes and may regulate cytoplasmic microtubule distribution, membrane anchor for tubulin [Bifulco 2002]; endogenous enzyme expression is augmented by juxtanodin transfection, an oligodendroglial protein that promotes cellular arborization. Juxtanodin also augments transport of enzyme to the process arbors of cultured primary oligodendrocyte precursors [Zhang 2005]; enzyme can perform the essential 3'-end-healing steps of tRNA splicing in yeast and complement growth of strains bearing lethal or temperature-sensitive mutations in the tRNA ligase 3'-end-healing domain [Schwer 2008]
Natural substrates and products in Rattus norvegicus: CNP is an RNA-binding protein, CNP associates with poly(A)+ mRNAs in vivo and suppresses translation in vitro in a dose-dependent manner, isoform CNP1 may regulate expression of mRNAs in oligodendrocytes of the central nervous system [Gravel 2009]; nucleoside 2',3'-cyclic phosphate + H2O -> nucleoside 2'-phosphate [Baburina 2014, Azarashvili 2014, Raasakka 2014, Baburina 2017, Myllykoski 2016, Baburina 2018, Verrier 2015, Baburina 2015]; 2',3'-cyclic AMP + H2O -> 2'-AMP [Azarashvili 2014, Raasakka 2014]; 2',3'-cAMP + H2O -> 2'-AMP [Baburina 2018]; 2',3'-cNADP+ + H2O -> 2'-NADP+ [Baburina 2018]
Substrates and products in Rattus norvegicus: 1,N6-etheno-2-azaadenosine-2',3'-cyclic monophosphate + H2O -> etheno-2-azaadenosine-2'-monophosphate [Sprinkle 1989]; 1,N6-ethenoadenosine-2',3'-cyclic monophosphate + H2O -> ethenoadenosine-2'-monophosphate [Sprinkle 1989]; 2',3'-cAMP + H2O -> 2'-AMP [Sprinkle 1989, Dreiling 1981b, Prohaska 1973, Dreiling 1981c, Bifulco 2002, Dabrowska-Bouta 2004, Baburina 2017, Myllykoski 2016, Verrier 2015, Baburina 2015]; 2',3'-cCMP + H2O -> 2'-CMP [Sprinkle 1989]; 2',3'-cNADP+ + H2O -> 2'-NADP+ [Sprinkle 1989]; 2',3'-cyclic NADP+ + H2O -> NADP+ [Sprinkle 1989, Bichenkov 2001, Lee 2001]; not: 3',5'-cyclic nucleotides [Sprinkle 1989]; nucleoside 2',3'-cyclic phosphate + H2O -> nucleoside 2'-phosphate [Sprinkle 1989, Vogel 1988, Dreiling 1981b, Lin 1986, Blair 1988, Prohaska 1973, Bichenkov 2001, Barradas 2000, O'Neill 2000, Gravel 2000, Gomes 2003, Cho 2003, Santos-Silva 2001]; three enzyme forms [Craven 1983]; 2',3'-cNADP+ + H2O -> NADP+ [Lee 2001, Baburina 2015]; nucleoside 2',3'-cyclic phosphate + H2O => nucleoside 2'-phosphate (His-230 and His-309 of CNP1 play critical roles in enzyme catalysis, no essential role of cysteines, the catalytic domain forms a compact globular structure) [Lee 2001]; nucleoside 2',3'-cyclic phosphate + H2O -> nucleoside 2'-phosphate (activity resides in the C-terminus) [Bifulco 2002]; enzyme binds purine nucleotide triphosphates with an affinity higher than that displayed for diphosphates, while the affinity for both purine monophosphates and pyrimidine nucleotides is negligible. Analysis of binding constants for GTP, GDP, GMP, ATP, ADP, CTP, CDP, UTP, UDP [Stingo 2007]; cyclic 2',3'-AMP + H2O -> 2'-AMP [Gravel 2009]; 2',3'-cAMP + H2O -> 3'-AMP + ? (the exclusive formation of 3'-AMP is due to the P-O2' bond having lower activation energy and is not the result of steric exclusion at enzyme active site, kinetic evidence that hydrolysis of 2',3'-cAMP into 3'-AMP is nonspecific. Modeling of 2',3'-cyclic nucleotide into the active site of a EAL domain PDE, overview) [Rao 2010]; bis(p-nitrophenyl)phosphate + H2O -> ? (non-specific substrate) [Rao 2010]; substrate specificities and activities of RocR, DGC2, YybT, YtqI, 3DMA, and PaAcpH with 2',3'-cAMP, overview [Rao 2010]
Metals and ions in Rattus norvegicus: no divalent metals required [Sprinkle 1989]; Mg2+ (activates) [Rao 2010]; Mn2+ (activates) [Rao 2010]; Ca2+ (Ca2+-stimulated and permeability transition pore-associated enzyme phosphorylation) [Azarashvili 2014]
Activators (+) in Rattus norvegicus: Digitonin [Dreiling 1981b]; Lubrol WX [Dreiling 1981b]; Triton X-100 [Dreiling 1981b, Lin 1986, Prohaska 1973, Dreiling 1981c]; Na-deoxycholate [Prohaska 1973]; ethanol [Dreiling 1981c]; cytosine arabinoside [Fressinaud 1992]; up-regulation of CNP1 expression compared with CMP2 expression by cAMP or its analogues, e.g. dibutyryl-cAMP, in C6 cells [Gravel 2000]; lipopolysaccharide (enzyme expression is significantly up-regulated in microglial activation induced in vitro by lipopolysaccharide) [Wu 2006]; no effect on enzyme activity by calmodulin binding [Myllykoski 2012a]
Inhibitors (-) in Rattus norvegicus: CuCl2 [Sprinkle 1989]; EDTA [Sprinkle 1989, Rao 2010]; MnCl2 [Sprinkle 1989]; Atractyloside (noncompetitive) [Dreiling 1981b]; Trypsin [Lin 1986]; basic fibroblast growth factor [Fressinaud 1992]; effect of ethanol on the activity and expression of CNP isoenzymes, ethanol does not alter the developmentally regulated increased expression of CNP isoenzymes or enzyme activity [Bichenkov 2001]; hypothyroidism impairs transiently the CNPase gene expression, rats receiving methimazol during gestation or postnatally show a delay in CNPase expression followed by a decrease in the number of CNPase immunoreactive fibers [Barradas 2000]; 2'-AMP (product inhibitor) [Lee 2001]; 5,5'-dithiobis-(2-nitrobenzoic acid) (97% inhibition of the catalytic fragment of CNP1 in a time- and dose-dependent manner, kinetics, fully reversed by excess dithiothreitol or 2-mercaptoethanol, inhibition is attributable to steric effects of modification of Cys-236 and Cys-314 by the inhibitor) [Lee 2001]; diethylpyrocarbonate (pH 6.5, 22°C, time-dependent inhibition, kinetics, completely reversed by 0.5 M hydroxylamine) [Lee 2001]; KCN (62% inhibition of the catalytic fragment of CNP1) [Lee 2001]; methyl methanethiosulfonate (42% inhibition of the catalytic fragment of CNP1) [Lee 2001]; not inhibited by dithiothreitol [Lee 2001]; actinomycin D or cycloheximide completely inhibits the dibutyryl-cAMP-induced accumulation of CNP1 mRNA [Gravel 2000]; lead (90 days exposure of young adult rats to lead in drinking water, decrease both in enzyme protein content and activity) [Dabrowska-Bouta 2004]; no effect on enzyme activity by calmodulin binding [Myllykoski 2012a]; 1,3-dipropyl-8-(4-sulfophenyl)xanthine (41% inhibition at 1 mM, 75% inhibition at 10 mM) [Verrier 2015]; not inhibited by 1 mM 3-isobutyl-1-methylxanthine [Verrier 2015]
Ki in Rattus norvegicus: 0.5 mM for 2'-AMP [Lee 2001]
KM in Rattus norvegicus: 0.47 mM for 2',3'-cNADP (rat brain) [Sprinkle 1989]; 0.51 mM for 2',3'-cNADP (rat liver) [Sprinkle 1989]; 6 mM for 2',3'-cAMP (rat brain) [Sprinkle 1989, Prohaska 1973]; 8.3 mM for 1,N6-Ethenoadenosine-2',3'-cyclic monophosphate (rat brain) [Sprinkle 1989]; 10 mM for 1,N6-Etheno-2-azaadenosine-2',3'-cyclic monophosphate [Sprinkle 1989]; three enzyme forms [Craven 1983]; 0.098 mM for 2',3'-cNADP (pH 6, 25°C, H309L mutant CNP1) [Lee 2001]; 0.1 mM for 2',3'-cNADP (pH 6, 25°C, H309F mutant CNP1) [Lee 2001]; 0.104 mM for 2',3'-cNADP (pH 6, 25°C, H230L mutant CNP1) [Lee 2001]; 0.119 mM for 2',3'-cNADP (pH 6, 25°C, H230F mutant CNP1) [Lee 2001]; 0.231 mM for 2',3'-cNADP (pH 6, 25°C, C231A mutant CNP1) [Lee 2001]; 0.237 mM for 2',3'-cNADP (pH 6, 25°C, recombinant full-length CNP1) [Lee 2001]; 0.241 mM for 2',3'-cNADP (pH 6, 25°C, C314S mutant CNP1) [Lee 2001]; 0.295 mM for 2',3'-cNADP (pH 6, 25°C, catalytic fragment of CNP1 corresponding to the C-terminal 250 amino acids) [Lee 2001]; 0.333 mM for 2',3'-cNADP (pH 6, 25°C, C314A mutant CNP1) [Lee 2001]; 0.354 mM for 2',3'-cNADP (pH 6, 25°C, C236A mutant CNP1) [Lee 2001]; 0.379 mM for 2',3'-cNADP (pH 6, 25°C, C236S mutant CNP1) [Lee 2001]; 0.473 mM for 2',3'-cNADP (pH 6, 25°C, C231S mutant CNP1) [Lee 2001]; 1.64 mM for 2',3'-cAMP (pH 6.2, 37°C) [Dabrowska-Bouta 2004]; 2.15 mM for 2',3'-cAMP (pH 6.2, 37°, treatment with lead) [Dabrowska-Bouta 2004]
kcat in Rattus norvegicus: 1.15 s-1 for 2',3'-cNADP (pH 6, 25°C, H230F mutant CNP1) [Lee 2001]; 1.16 s-1 for 2',3'-cNADP (pH 6, 25°C, H230L mutant CNP1) [Lee 2001]; 1.27 s-1 for 2',3'-cNADP (pH 6, 25°C, H309L mutant CNP1) [Lee 2001]; 1.35 s-1 for 2',3'-cNADP (pH 6, 25°C, H309F mutant CNP1) [Lee 2001]; 6.08 s-1 for 2',3'-cNADP (pH 6, 25°C, H230L mutant CNP1) [Lee 2001]; 6.08 s-1 for 2',3'-cNADP (pH 6, 25°C, H309L mutant CNP1) [Lee 2001]; 594 s-1 for 2',3'-cNADP (pH 6, 25°C, C314S mutant CNP1) [Lee 2001]; 825 s-1 for 2',3'-cNADP (pH 6, 25°C, C231S mutant CNP1) [Lee 2001]; 968 s-1 for 2',3'-cNADP (pH 6, 25°C, C231A mutant CNP1) [Lee 2001]; 1107 s-1 for 2',3'-cNADP (pH 6, 25°C, C236S mutant CNP1) [Lee 2001]; 1110 s-1 for 2',3'-cNADP (pH 6, 25°C, C236S mutant CNP1) [Lee 2001]; 1116 s-1 for 2',3'-cNADP (pH 6, 25°C, C314A mutant CNP1) [Lee 2001]; 1120 s-1 for 2',3'-cNADP (pH 6, 25°C, C314A mutant CNP1) [Lee 2001]; 1130 s-1 for 2',3'-cNADP (pH 6, 25°C, C397S mutant CNP1) [Lee 2001]; 1132 s-1 for 2',3'-cNADP (pH 6, 25°C, C397S mutant CNP1) [Lee 2001]; 1195 s-1 for 2',3'-cNADP (pH 6, 25°C, recombinant full-length wild-type CNP1) [Lee 2001]; 1200 s-1 for 2',3'-cNADP (pH 6, 25°C, recombinant full-length wild-type CNP1) [Lee 2001]; 1476 s-1 for 2',3'-cNADP (pH 6, 25°C, C236A mutant CNP1) [Lee 2001]; 1480 s-1 for 2',3'-cNADP (pH 6, 25°C, C236A mutant CNP1) [Lee 2001]; 1690 s-1 for 2',3'-cNADP (pH 6, 25°C, catalytic fragment of CNP1 corresponding to the C-terminal 250 amino acids) [Lee 2001]
Specific activity in Rattus norvegicus: 800-2000 µmol/min/mg [Sprinkle 1989]; 0.133 µmol/min/mg (2',3'-cAMP, hole mitochondria) [Dreiling 1981b]; 0.24 µmol/min/mg (mitochondrial inner membrane) [Dreiling 1981b]; 0.28 µmol/min/mg (mitochondrial outer membrane) [Dreiling 1981b]; mitochondrial inner and outer membrane, effect of chronic ethanol ingestion [Dreiling 1981c]; 11.2 µmol/min/mg (pH 6.2, 37°, treatment with lead) [Dabrowska-Bouta 2004]; 13.4 µmol/min/mg (pH 6.2, 37°C) [Dabrowska-Bouta 2004]
Function in Rattus norvegicus: physiological function (the enzyme is involved in regulation of the nonspecific pore, addition of myelin fraction associated with brain mitochondria to the suspension of liver mitochondria can lead to binding of the enzyme and myelin basic protein, present in the fraction with liver mitochondria under the conditions of both closed and opened permeability transition pore) [Baburina 2014]; physiological function (Ca2+-stimulated and permeability transition pore-associated enzyme phosphorylation might be an important stage of permeability transition pore regulation in mitochondria, revealing an additional function of CNPase outside of myelin structure) [Azarashvili 2014]; role for the N-terminal domain of the enzyme in mediating multiple molecular interactions, molecular modeling, overview [Myllykoski 2012a]; physiological function (the enzyme interacts with membrane surfaces, cytoskeletal proteins, and calmodulin) [Myllykoski 2012a]; physiological function (the enzyme encoding gene may play an important role as a putative anti-inflammatory gene both in normal and injured brain) [Yang 2014]; evolution (the catalytic domain is composed of about 240 amino acids, is highly conserved in mammals, and is present in all identified enzymes throughout different organisms) [Raasakka 2014]; malfunction (truncations after amino acid 164 in recombinant rat enzyme result in a loss of phosphodiesterase activity) [Raasakka 2014]; structure of the CNPase phosphodiesterase domain and its catalytic mechanism, overview [Raasakka 2014]; physiological function (melatonin retains the enzyme inside mitochondria, thereby providing the protection of the protein against deleterious effects of 2',3'-cAMP in aging) [Baburina 2017]; physiological function (the enzyme interacts with microtubules and promotes tubulin polymerization) [Myllykoski 2016]; metabolism (the enzyme is involved in the regulation of the kinases Akt and GSK3beta) [Baburina 2018]
Expression in Rattus norvegicus: down-regulated (after treatment with a single dose of aniline at 1000 mg/kg, spongy change in the spinal cord from day 5, after which CNPase expression decreases remarkably) [Kanno 2010]; up-regulated (after treatment with a single dose of aniline at 1000 mg/kg, expression of CNPase increases from day 2 and peaks on days 3 and 4) [Kanno 2010]; up-regulated (markedly enhanced enzyme expression, CNPase protein and mRNA expression, in microglia after activation by lipopolysaccharide treatment) [Yang 2014]; up-regulated (enzyme expression is upregulated in activated microglia as a response to brain injury) [Myllykoski 2016]
Localisation in Rattus norvegicus: membrane (myelin membranes) [Sprinkle 1989, Vogel 1988, Blair 1988, Stricker 1994]; membrane (integral membrane protein, inner and outer mitochondrial membrane) [Dreiling 1981b, Dreiling 1981c]; mitochondrion [Dreiling 1981b, Dreiling 1981c, Wu 2006, Baburina 2017, Baburina 2018]; membrane (cytosolic side of the membrane) [Lin 1986]; membrane [Waehneldt 1975, Baburina 2014, Myllykoski 2012a, Myllykoski 2016]; microsome [Waehneldt 1975]; cytoskeleton [Braun 1990]; intracellular (perikaryon) [Braun 1990]; cytoplasm (abundantly in the cytoplasmic compartments of CNS myelin) [O'Neill 2000]; membrane (membrane-bound, microtubule-associated protein, membrane anchor for tubulin) [Bifulco 2002]; microtubule (tubulin from brain, microtubule-associated protein, membrane anchor for tubulin, membrane-bound) [Bifulco 2002]; subcellular distribution of CNP [Bifulco 2002]; mitochondrion (enzyme contains a mitochondrial targeting signal at the N-terminus. Import to mitochondria leads to cleavage of signal sequence yielding a mature, truncated form of CNP2 similar in size as CNP1. CNP2 is localized specifically to mitochondria in non-myelinating cells, e.g. in adult liver or embryonic brain. Phosphorylation of the signal sequence by protein kinase C inhibits translocation to mitochondria.) [Lee 2006]; membrane (a 13 residue C-terminal fragment is responsible for enzyme membrane anchoring. Lipidation of the 13 residue fragment is essential for the peptide to be folded and correctly positioned on the membrane surface) [Esposito 2008]; plasma membrane (of marrow stromal cell) [Cao 2007]; plasma membrane [Wu 2006]; cytoplasm (along the cytoplasmic boundaries of the normal oligodendroglia. Mild to moderate anti-CNPase staining extends to the swollen cytoplasm of the oligodendroglia in aniline-treated rats from day 2 to day 4) [Kanno 2010]; mitochondrion (distribution of isozymes in mitochondrial fractions, i.e. myelin fraction, synaptic and nonsynaptic mitochondria, obtained after separation of brain mitochondria) [Baburina 2014]; mitochondrial membrane [Azarashvili 2014]; the enzyme binds to calmodulin in a Ca2+-dependent manner via its binding site in the N-terminal domain, colocalization of CNPase and CaM during Schwann cell myelination in culture, molecular modeling [Myllykoski 2012a]; mitochondrion (the enzyme is associated with complexes I-V in mitochondria) [Baburina 2015]
Source tissue in Rattus norvegicus: brain [Sprinkle 1989, Vogel 1988, Lin 1986, Blair 1988, Prohaska 1973, Waehneldt 1975, Stricker 1994, Fressinaud 1992, Gravel 1994, Baburina 2014, Azarashvili 2014, Myllykoski 2012a, Raasakka 2014, Baburina 2017, Baburina 2015]; central nervous system [Sprinkle 1989, Gravel 1994, Zhang 2005, Myllykoski 2016]; variety of cultured cells and cell lines [Sprinkle 1989]; oligodendrocyte [Sprinkle 1989, Vogel 1988, Blair 1988, Fressinaud 1992, Braun 1990, Gravel 2009, Baburina 2014]; Schwann cell [Sprinkle 1989, Myllykoski 2016, Verrier 2015]; sciatic nerve [Sprinkle 1989, Verrier 2015]; liver [Dreiling 1981b, Dreiling 1981c, Baburina 2014, Baburina 2018, Baburina 2015]; myelin [Lin 1986, Baburina 2014]; glioma cell [Blair 1988]; colonic mucosa [Craven 1983]; glial cell (from newborn rat brain) [Fressinaud 1992]; heart [Gravel 1994, Myllykoski 2016, Baburina 2015]; oligodendrocyte (bipotential proliferating and differentiating CG-4 cells) [Bichenkov 2001]; brain (CNPase expression pattern of brain tissues in hypothyroid and control rats from post-natal days 5 to 90, hypothyroidism impairs transiently the CNPase gene expression, effect on oligodendrocyte differentiation and myelination) [Barradas 2000]; glial cell (oligodendrocyte-enriched cultures of neonatal rat brain glial cells, CNP2) [O'Neill 2000]; myelin (abundantly in the cytoplasmic compartments of CNS myelin) [O'Neill 2000]; C6 glioma cell (glioma cells) [Gravel 2000]; oligodendrocyte (the two isoforms CNP1 and CNP2 are differentially regulated during the process of maturation, CNP expression pattern) [Gravel 2000]; brain (subventricular zone rostral extension, CNPase expression pattern during development from postnatal day 3 to 60) [Gomes 2003]; olfactory bulb (developing, detailed CNPase expression pattern during development from postnatal day 3 to 60, expression follows a general caudorostral gradient, with the exception of the glomerular layer) [Gomes 2003]; brain (there is little CNP2 in the forebrain postsynaptic density fraction, CNP1 is the major isoform in the neural and non-neural rat tissues, with the exception of myelinating cells in the adult brain, in which both isoforms are highly expressed, CNP2 is barely detectable in embryonic brain) [Cho 2003]; cerebellar Purkinje cell (cerebellar, both isoforms CNP1 and CNP2) [Cho 2003]; cerebellum (cerebellar postsynaptic density fraction, both isoforms CNP1 and CNP2 are expressed in cerian populations of cerebellar cells, in oligodendrocytes, Purkinje cells and unidentified PSD95-positive cells, not in granule cells) [Cho 2003]
Source tissue in Rattus norvegicus: CNP2 is barely detectable in testis and thymus [Cho 2003]; oligodendrocyte (cerebellar, both isoforms CNP1 and CNP2) [Cho 2003]; glia (olfactory bulb ensheathing glia in explant cultures) [Santos-Silva 2001]; olfactory bulb (olfactory bulb ensheathing glia in explant cultures) [Santos-Silva 2001]; brain (CNP is associated with tubulin from brain) [Bifulco 2002]; FRTL-5 cell (ATCC CRL 8305, thyroid cells, CNP is firmly associated with FRTL-5 cells) [Bifulco 2002]; brain (of adult) [Dabrowska-Bouta 2004]; brain (embryonic brain) [Lee 2006]; liver (adult liver) [Lee 2006]; myelin (myelinating cell) [Lee 2006]; marrow [Cao 2007]; spinal cord (of injured rat) [Cao 2007]; brain (developing brain) [Wu 2006]; cavum septum pellucidum (presence of enzyme immunoreactive material at birth, progressive reduction with age with complete loss at postnatal day 18) [Wu 2006]; corpus callosum (presence of enzyme immunoreactive material at birth, progressive reduction with age with complete loss at postnatal day 18) [Wu 2006]; microglia [Wu 2006, Yang 2014, Myllykoski 2016]; subventricular zone (presence of enzyme immunoreactive material at birth, progressive reduction with age with complete loss at postnatal day 18) [Wu 2006]; cerebral white matter [Kanno 2010]; spinal cord [Kanno 2010]; kidney [Rao 2010]; CG-4 cell [Myllykoski 2012a]; myelin membrane (the enzyme is a quantitatively major enzyme in myelin, where it localizes to the non-compact regions and is bound to the membrane surface) [Myllykoski 2012a]; Schwann cell (myelinating, colocalization of CNPase and CaM during Schwann cell myelination in culture) [Myllykoski 2012a]; amoeboid microglial cell [Yang 2014]; brain (amoeboid microglial cells in the postnatal rat brain) [Yang 2014]; myelin membrane (the enzyme is one of the most abundant proteins in CNS myelin) [Raasakka 2014]; peripheral nervous system [Raasakka 2014]; adrenal gland [Myllykoski 2016]; lung [Myllykoski 2016]; myelin sheath [Myllykoski 2016]; spleen [Myllykoski 2016]; testis [Myllykoski 2016]; thymus [Myllykoski 2016]
Post-translational modification in Rattus norvegicus: side-chain modification (isoprenylated at Cys-397) [Lee 2001]; phosphoprotein (only CNP2 is phosphorylated in vivo, CNP1 not, Ser-9 of CNP2 is phosphorylated by a 4-beta-phorbol 12,13-dibutyrate-sensitive kinase, likely protein kinase C, and Ser-22 appears to be constitutively phosphorylated, phosphorylation of Ser-9 may provide a molecular switching mechanism for modulating the function of CNP2 distinguishing it functionally from CNP1) [O'Neill 2000]; phosphoprotein (both isoforms CNP1 and CNP2 are tyrosine-phosphorylated to a basal extend) [Cho 2003]; phosphoprotein (CNP is phosphorylated in vivo by protein kinase C, phosphorylation of CNP1 interferes with its microtubule assembly-promoting activity) [Bifulco 2002]; side-chain modification (CNP is isoprenylated and palmitoylated) [Bifulco 2002]; proteolytic modification (enzyme contains a mitochondrial targeting signal at the N-terminus. Import to mitochondria leads to cleavage of signal sequence yielding a mature, truncated form of CNP2 similar in size as CNP1. Phosphorylation of the signal sequence by protein kinase C inhibits translocation to mitochondria.) [Lee 2006]; lipoprotein (a 13 residue C-terminal fragment is responsible for enzyme membrane anchoring. Lipidation of the 13 residue fragment is essential for the peptide to be folded and correctly positioned on the membrane surface) [Esposito 2008]; phosphoprotein (Ca2+-stimulated and permeability transition pore-associated enzyme phosphorylation on Ser and Thr residues. Permeability transition pore inducer Atr is able to stimulate the ATP incorporation into 46 kDa enzyme in the presence of threshold Ca2+, whereas CsA suppresses significantly phosphorylation of the enzyme) [Azarashvili 2014]; phosphoprotein (two phosphorylation sites on Tyr110 and Ser169 within the N-terminal domain) [Myllykoski 2012a]; phosphoprotein (the enzyme is phosphorylated by protein kinases A and C) [Baburina 2018]; acylation [Baburina 2015]; isoprenylation [Baburina 2015]; phosphoprotein [Baburina 2015]

References:
[Sprinkle 1989] Sprinkle, T.J. 2'3'-cyclic nucleotide 3'-phosphodiesterase, an oligodendrocyte-Schwann cell and myelin-associated enzyme of the nervous system (1989), CRC Crit. Rev. Clin. Neurobiol., 4, 235-301.
[Vogel 1988] Vogel, U.S.; Thompson, R.J. Molecular structure, localization, and possible functions of the myelin-associated enzyme 2,3-cyclic nucleotide 3-phosphodiesterase (1988), J. Neurochem., 50, 1667-1677.
[Dreiling 1981b] Dreiling, C.E.; Schilling, R.J.; Reitz, R.C. 2,3-cyclic nucleotide 3-phosphohydrolase in rat liver mitochondrial membranes (1981), Biochim. Biophys. Acta, 640, 114-120.
[Lin 1986] Lin, L.F.H.; Bartlett, C.; Lees, M.B. Preparation and characterization of unilamellar myelin vesicles (1986), J. Biol. Chem., 261, 16241-16246.
[Blair 1988] Blair, G.E.; Sawecka, J.; Griffiths, S.A.; Blair Zajdel, M.E. Biosynthesis of 2',3'-cyclic nucleotide 3'-phosphodiesterase (Wolfgram proteins) in rat brain and glioma cells (1988), Biochem. Soc. Trans., 16, 212-213.
[Prohaska 1973] Prohaska, J.R.; Clark, D.A.; Wells, W.W. Improved rapidity and precision in the determination of brain 2',3'-cyclic nucleotide 3-phosphohydrolase (1973), Anal. Biochem., 56, 275-282.
[Waehneldt 1975] Waehneldt, T.V. Ontogenetic study of a myelin-derived fraction with 2':3'-cyclic nucleotide 3'-phosphohydrolase activity higher than that of myelin (1975), Biochem. J., 151, 435-437.
[Dreiling 1981c] Dreiling, C.E.; Schilling, R.J.; Reitz, R.C. Effects of chronic ethanol ingestion on the activity of rat liver mitochondrial 2',3'- cyclic nucleotide (1981), Biochim. Biophys. Acta, 640, 121-130.
[Craven 1983] Craven, P.A.; Neidig, M.; De Rubertis, F.R. Properties of multiple kinetic forms of soluble cyclic nucleotide phosphodiesterase activity of rat colonic mucosa (1983), Biochim. Biophys. Acta, 744, 265-275.
[Stricker 1994] Stricker, R.; Lottspeich, F.; Reiser, G. The myelin protein CNP (2',3'-cyclic nucleotide 3'-phosphodiesterase): Immunoaffinity purification of CNP from pig and rat brain using a monoclonal antibody and phosphorylation of CNP by cyclic nucleotide-dependent protein kinases (1994), Biol. Chem. Hoppe-Seyler, 375, 205-209.
[Fressinaud 1992] Fressinaud, C.; Sarlieve, L.L.; Dalencon, D.; Labourdette, G. Differential regulation of cerebroside sulfotransferase and 2',3'-cyclic nucleotide 3'-phosphodiesterase by basic fibroblast growth factor in relation to proliferation in rat oligodendrocyte cultures (1992), J. Cell. Physiol., 150, 34-44.
[Braun 1990] Braun, P.E.; Bambrick, L.L.; Edwards, A.M.; Bernier, L. 2',3'-cyclic-nucleotide 3'- phosphodiesterase has characteristics of cytoskeletal proteins. A hypothesis for its function (1990), Ann. N. Y. Acad. Sci., 605, 55-65.
[Gravel 1994] Gravel, M.; DeAngelis, D.; Braun, P.E. Molecular cloning and characterization of rat brain 2',3'-phosphodiesterase isoform 2 (1994), J. Neurosci. Res., 38, 243-247.
[Bichenkov 2001] Bichenkov, E.; Ellingson, J.S. Ethanol exerts different effects on myelin basic protein and 2',3'-cyclic nucleotide 3'-phosphodiesterase expression in differentiating CG-4 oligodendrocytes (2001), Brain Res. Dev. Brain Res., 128, 9-16.
[Barradas 2000] Barradas, P.C.; Ferraz, A.S.; Ferreira, A.A.; Daumas, R.P.; Moura, E.G. 2'3'Cyclic nucleotide 3'phosphodiesterase immunohistochemistry shows an impairment on myelin compaction in hypothyroid rats (2000), Int. J. Dev. Neurosci., 18, 887-892.
[Lee 2001] Lee, J.; Gravel, M.; Gao, E.; O'Neill, R.C.; Braun, P.E. Identification of essential residues in 2',3'-cyclic nucleotide 3'-phosphodiesterase. Chemical modification and site-directed mutagenesis to investigate the role of cysteine and histidine residues in enzymatic activity (2001), J. Biol. Chem., 276, 14804-14813.
[O'Neill 2000] O'Neill, R.C.; Braun, P.E. Selective synthesis of 2',3'-cyclic nucleotide 3'-phosphodiesterase isoform 2 and identification of specifically phosphorylated serine residues (2000), J. Neurochem., 74, 540-546.
[Gravel 2000] Gravel, M.; Gao, E.; Hervouet-Zeiber, C.; Parsons, V.; Braun, P.E. Transcriptional regulation of 2',3'-cyclic nucleotide 3'-phosphodiesterase gene expression by cyclic AMP in C6 cells (2000), J. Neurochem., 75, 1940-1950.
[Gomes 2003] Gomes, S.S.; Carvalho, S.L.; Santiago, M.F.; Lopez, L.B.; Barradas, P.C.; Cavalcante, L.A. Expression of 2',3'-cyclic nucleotide 3'-phosphodiesterase (CNPase) in the developing olfactory bulb and subventricular zone rostral extension (2003), J. Neurosci. Res., 73, 471-480.
[Cho 2003] Cho, S.J.; Jung, J.S.; Jin, I.; Moon, I.S. 2', 3'-cyclic nucleotide 3'-phosphodiesterase is expressed in dissociated rat cerebellar cells and included in the postsynaptic density fraction (2003), Mol. Cells, 16, 128-135.
[Santos-Silva 2001] Santos-Silva, A.; Cavalcante, L.A. Expression of the non-compact myelin protein 2',3'-cyclic nucleotide 3'-phosphodiesterase (CNPase) in olfactory bulb ensheathing glia from explant cultures (2001), Neurosci. Res., 40, 189-193.
[Bifulco 2002] Bifulco, M.; Laezza, C.; Stingo, S.; Wolff, J. 2',3'-Cyclic nucleotide 3'-phosphodiesterase: A membrane-bound, microtubule-associated protein and membrane anchor for tubulin (2002), Proc. Natl. Acad. Sci. USA, 99, 1807-1812.
[Dabrowska-Bouta 2004] Dabrowska-Bouta, B.; Sulkowski, G.; Struzynska, L.; Rafalowska, U. CNPase activity in myelin from adult rat brains after prolonged lead exposure in vivo (2004), Chem. Biol. Interact., 150, 171-178.
[Lee 2006] Lee, J.; O'Neill, R.C.; Park, M.W.; Gravel, M.; Braun, P.E. Mitochondrial localization of CNP2 is regulated by phosphorylation of the N-terminal targeting signal by PKC: implications of a mitochondrial function for CNP2 in glial and non-glial cells (2006), Mol. Cell. Neurosci., 31, 446-462.
[Zhang 2005] Zhang, B.; Cao, Q.; Guo, A.; Chu, H.; Chan, Y.G.; Buschdorf, J.P.; Low, B.C.; Ling, E.A.; Liang, F. Juxtanodin: an oligodendroglial protein that promotes cellular arborization and 2',3'-cyclic nucleotide-3'-phosphodiesterase trafficking (2005), Proc. Natl. Acad. Sci. USA, 102, 11527-11532.
[Esposito 2008] Esposito, C.; Scrima, M.; Carotenuto, A.; Tedeschi, A.; Rovero, P.; DErrico, G.; Malfitano, A.M.; Bifulco, M.; DUrsi, A.M. Structures and micelle locations of the nonlipidated and lipidated C-terminal membrane anchor of 2',3'-cyclic nucleotide-3'-phosphodiesterase (2008), Biochemistry, 47, 308-319.
[Stingo 2007] Stingo, S.; Masullo, M.; Polverini, E.; Laezza, C.; Ruggiero, I.; Arcone, R.; Ruozi, E.; Dal Piaz, F.; Malfitano, A.M.; DUrsi, A.M.; Bifulco, M. The N-terminal domain of 2,3-cyclic nucleotide 3-phosphodiesterase harbors a GTP/ATP binding site (2007), Chem. Biol. Drug Des., 70, 502-510.
[Cao 2007] Cao, Q.; Ding, P.; Lu, J.; Dheen, S.T.; Moochhala, S.; Ling, E.A. 2',3'-Cyclic nucleotide 3'-phosphodiesterase cells derived from transplanted marrow stromal cells and host tissue contribute to perineurial compartment formation in injured rat spinal cord (2007), J. Neurosci. Res., 85, 116-130.
[Wu 2006] Wu, C.Y.; Lu, J.; Cao, Q.; Guo, C.H.; Gao, Q.; Ling, E.A. Expression of 2,3-cyclic nucleotide 3-phosphodiesterase in the amoeboid microglial cells in the developing rat brain (2006), Neuroscience, 142, 333-341.
[Schwer 2008] Schwer, B.; Aronova, A.; Ramirez, A.; Braun, P.; Shuman, S. Mammalian 2,3 cyclic nucleotide phosphodiesterase (CNP) can function as a tRNA splicing enzyme in vivo (2008), RNA, 14, 204-210.
[Gravel 2009] Gravel, M.; Robert, F.; Kottis, V.; Gallouzi, I.E.; Pelletier, J.; Braun, P.E. 2,3-Cyclic nucleotide 3-phosphodiesterase: a novel RNA-binding protein that inhibits protein synthesis (2009), J. Neurosci. Res., 87, 1069-1079.
[Kanno 2010] Kanno, T.; Kurotaki, T.; Yamada, N.; Yamashita, K.; Wako, Y.; Tsuchitani, M. Activity of 2',3'-cyclic nucleotide 3'-phosphodiesterase (CNPase) in spinal cord with spongy change induced by a single oral dose of aniline in rats (2010), Toxicol. Pathol., 38, 359-365.
[Rao 2010] Rao, F.; Qi, Y.; Murugan, E.; Pasunooti, S.; Ji, Q. 2',3'-cAMP hydrolysis by metal-dependent phosphodiesterases containing DHH, EAL, and HD domains is non-specific: implications for PDE screening (2010), Biochem. Biophys. Res. Commun., 398, 500-505.
[Baburina 2014] Baburina, Y.L.; Gordeeva, A.E.; Moshkov, D.A.; Krestinina, O.V.; Azarashvili, A.A.; Odinokova, I.V.; Azarashvili, T.S. Interaction of myelin basic protein and 2',3'-cyclic nucleotide phosphodiesterase with mitochondria (2014), Biochemistry (Moscow), 79, 555-565.
[Azarashvili 2014] Azarashvili, T.; Krestinina, O.; Galvita, A.; Grachev, D.; Baburina, Y.; Stricker, R.; Reiser, G. Identification of phosphorylated form of 2, 3-cyclic nucleotide 3-phosphodiesterase (CNPase) as 46kDa phosphoprotein in brain non-synaptic mitochondria overloaded by calcium (2014), J. Bioenerg. Biomembr., 46, 135-145.
[Myllykoski 2012a] Myllykoski, M.; Itoh, K.; Kangas, S.M.; Heape, A.M.; Kang, S.U.; Lubec, G.; Kursula, I.; Kursula, P. The N-terminal domain of the myelin enzyme 2',3'-cyclic nucleotide 3'-phosphodiesterase: direct molecular interaction with the calcium sensor calmodulin (2012), J. Neurochem., 123, 515-524.
[Yang 2014] Yang, L.; Kan, E.M.; Lu, J.; Wu, C.; Ling, E.A. Expression of 2',3'-cyclic nucleotide 3'-phosphodiesterase (CNPase) and its roles in activated microglia in vivo and in vitro (2014), J. Neuroinflammation, 11, 148.
[Raasakka 2014] Raasakka, A.; Kursula, P. The myelin membrane-associated enzyme 2',3'-cyclic nucleotide 3'-phosphodiesterase: on a highway to structure and function (2014), Neurosci. Bull., 30, 956-966.
[Baburina 2017] Baburina, Y.; Odinokova, I.; Azarashvili, T.; Akatov, V.; Lemasters, J.J.; Krestinina, O. 2',3'-Cyclic nucleotide 3'-phosphodiesterase as a messenger of protection of the mitochondrial function during melatonin treatment in aging (2017), Biochim. Biophys. Acta, 1859, 94-103 .
[Myllykoski 2016] Myllykoski, M.; Seidel, L.; Muruganandam, G.; Raasakka, A.; Torda, A.E.; Kursula, P. Structural and functional evolution of 2',3'-cyclic nucleotide 3'-phosphodiesterase (2016), Brain Res., 1641, 64-78 .
[Baburina 2018] Baburina, Y.; Odinokova, I.; Azarashvili, T.; Akatov, V.; Sotnikova, L.; Krestinina, O. Possible involvement of 2',3'-cyclic nucleotide-3'-phosphodiesterase in the protein phosphorylation-mediated regulation of the permeability transition pore (2018), Int. J. Mol. Sci., 19, E3499 .
[Verrier 2015] Verrier, J.D.; Kochanek, P.M.; Jackson, E.K. Schwann cells metabolize extracellular 2',3'-cAMP to 2'-AMP (2015), J. Pharmacol. Exp. Ther., 354, 175-183 .
[Baburina 2015] Baburina, Y.; Azarashvili, T.; Grachev, D.; Krestinina, O.; Galvita, A.; Stricker, R.; Reiser, G. Mitochondrial 2',3'-cyclic nucleotide 3'-phosphodiesterase (CNP) interacts with mPTP modulators and functional complexes (I-V) coupled with release of apoptotic factors (2015), Neurochem. Int., 90, 46-55 .